1,2,3-tri-(9Z)-hexadecenoylglycerol (cpd40631) in ModelSEED biochemistry

formula C51H92O6, charge 0; SMILES CCCCCC/C=C\CCCCCCCC(=O)OCC(COC(=O)CCCCCCC/C=C\CCCCCC)OC(=O)CCCCCCC/C=C\CCCCCC; InChIKey SKGWNZXOCSYJQL-BUTYCLJRSA-N

Synonyms: 1,2,3-tri-(9Z-hexadecenoyl)glycerol; TG [16:1(omega-7)/16:1(omega-7)/16:1(omega-7)]; TG(16:1(9Z)/16:1(9Z)/16:1(9Z)); TG(16:1/16:1/16:1); palmitoleoyl triglyceride; propane-1,2,3-triyl (9Z,9'Z,9''Z)tris-hexadec-9-enoate; tripalmitoleoin

ChEBI 75841

Consumed in:
- H2O + 1,2,3-tri-(9Z)-hexadecenoylglycerol => H+ + Palmitoleic acid + 1,3-di-(9Z)-hexadecenoylglycerol (rxn50802)
- H2O + 1,2,3-tri-(9Z)-hexadecenoylglycerol => H+ + Palmitoleic acid + 2,3-di-(9Z)-hexadecenoyl-sn-glycerol (rxn50803)